References for The Solid Lipid Nanoparticle-Delivery System (SLN-DS) Family (TC 2.B.134)
============================================================

Salah, E., M.M. Abouelfetouh, Y. Pan, D. Chen, and S. Xie. (2020). Solid lipid nanoparticles for enhanced oral absorption: A review. Colloids Surf B Biointerfaces 196: 111305.